1-hexadecanoyl-2-(9Z-octadecenoyl)-sn-glycero-3-phosphoglycerol + H2O = 1-hexadecanoyl-sn-glycero-3-phosphoglycerol + (9Z)-octadecenoate + H(+)
Rhea reaction RHEA:44524

Left side:
- 1-hexadecanoyl-2-(9Z-octadecenoyl)-sn-glycero-3-phosphoglycerol [1-palmitoyl-2-oleoyl-sn-glycero-3-phosphoglycerol(1−)]: CHEBI:84472; formula C40H76O10P, charge -1; SMILES CCCCCCCC/C=C\CCCCCCCC(=O)O[C@H](COC(=O)CCCCCCCCCCCCCCC)COP(=O)([O-])OCC(O)CO
- H2O [water]: CHEBI:15377; formula H2O, charge 0; SMILES O
Right side:
- 1-hexadecanoyl-sn-glycero-3-phosphoglycerol [1-palmitoyl-sn-glycero-3-phosphoglycerol(1−)]: CHEBI:84475; formula C22H44O9P, charge -1; SMILES CCCCCCCCCCCCCCCC(=O)OC[C@@H](O)COP(=O)([O-])OCC(O)CO
- (9Z)-octadecenoate [oleate]: CHEBI:30823; formula C18H33O2, charge -1; SMILES CCCCCCCC/C=C\CCCCCCCC(=O)[O-]
- H(+) [hydron]: CHEBI:15378; formula H, charge 1; SMILES [H+]
Reaction SMILES (left to right): CCCCCCCC/C=C\CCCCCCCC(=O)O[C@H](COC(=O)CCCCCCCCCCCCCCC)COP(=O)([O-])OCC(O)CO.[H]O[H]>>CCCCCCCCCCCCCCCC(=O)OC[C@@H](O)COP(=O)([O-])OCC(O)CO.CCCCCCCC/C=C\CCCCCCCC(=O)[O-].[H+]
Status: approved, chemically balanced.

Enzymes curated in Swiss-Prot (21 proteins, 8 organisms):
- Homo sapiens (Human): PLA2G10, Group 10 secretory phospholipase A2 (O15496; physiological direction left-to-right; experimental; PMID:12359733); ABHD16A, Phosphatidylserine lipase ABHD16A (O95870; by similarity); PLA2G2A, Phospholipase A2, membrane associated (P14555; physiological direction left-to-right; experimental; PMID:10681567); PLA2G5, Phospholipase A2 group V (P39877; physiological direction left-to-right; by similarity); PLA2G2E, Group IIE secretory phospholipase A2 (Q9NZK7; physiological direction left-to-right; experimental; PMID:10681567)
- Mus musculus (Mouse): Pla2g4b, Cytosolic phospholipase A2 beta (P0C871; physiological direction left-to-right; experimental; PMID:20705608); Pla2g2a, Phospholipase A2, membrane associated (P31482; physiological direction left-to-right; by similarity); Pla2g5, Phospholipase A2 group V (P97391; physiological direction left-to-right; experimental; PMID:14962950); Pla2g2e, Group IIE secretory phospholipase A2 (Q9QUL3; physiological direction left-to-right; by similarity); Pla2g10, Group 10 secretory phospholipase A2 (Q9QXX3; physiological direction left-to-right; experimental; PMID:12359733); Abhd16a, Phosphatidylserine lipase ABHD16A (Q9Z1Q2; physiological direction left-to-right; experimental; PMID:25580854)
- Rattus norvegicus (Rat): Pla2g2a, Phospholipase A2, membrane associated (P14423; physiological direction left-to-right; experimental; PMID:3356705); Pla2g5, Phospholipase A2 group V (P51433; physiological direction left-to-right; by similarity); Abhd16a, Phosphatidylserine lipase ABHD16A (Q6MG55; by similarity); Pla2g10, Group 10 secretory phospholipase A2 (Q9QZT3; physiological direction left-to-right; by similarity)
- Bos taurus (Bovine): ABHD16A, Phosphatidylserine lipase ABHD16A (Q1JPD2; by similarity); PLA2G2A, Phospholipase A2, membrane associated (Q56JZ2; physiological direction left-to-right; by similarity)
- Cavia porcellus (Guinea pig): PLA2G2A, Phospholipase A2, membrane associated (P47711; physiological direction left-to-right; by similarity)
- Macaca fascicularis (Crab-eating macaque) (Cynomolgus monkey): ABHD16A, Phosphatidylserine lipase ABHD16A (Q4R8P0; by similarity)
- Oryctolagus cuniculus (Rabbit): PLA2G2A, Phospholipase A2, membrane associated (P14422; physiological direction left-to-right; by similarity)
- Pongo abelii (Sumatran orangutan) (Pongo pygmaeus abelii): ABHD16A, Phosphatidylserine lipase ABHD16A (Q5R6S0; by similarity)

Literature: PMID:10681567, PMID:25580854
